# ArsR family transcriptional regulator, zinc-responsive transcriptional repressor
KEGG ortholog K22043
Symbol: czrA

## Functional classification
- KEGG Orthology (KO) > Brite Hierarchies > Protein families: genetic information processing > Transcription factors
- Transcription factors > Prokaryotic type > Helix-turn-helix > ArsR family

## Genes in model organisms
- Bacillus subtilis subsp. subtilis 168: czrA

## Cross-references
- COG: COG0640

## References
- Harvie DR et al. Predicting metals sensed by ArsR-SmtB repressors: allosteric interference by a non-effector metal. Mol Microbiol 59:1341-56 (2006) PMID:16430705
